netropsin biosynthetic gene cluster from Streptomyces ambofaciens ATCC 23877 (MIBiG BGC0000327)

Organism: Streptomyces ambofaciens ATCC 23877 (NCBI taxon 278992)
Biosynthetic class: NRPS, Type I
Locus: AM238664.2, positions 1082965-1112107
Annotation: completeness unknown, quality questionable.

Compounds
netropsin: C18H26N10O3, 430.2189 Da; SMILES CN1C=C(NC(=O)C2=CC(NC(=O)CNC(N)=N)=CN2C)C=C1C(=O)NCCC(N)=N; bioactivity: antiviral; database ids npatlas:NPA018236

Genes, in cluster order
SAMR0900 (CAJ88609.1; 121 aa, - strand): putative nonribosomal peptide synthetase. predicted role: biosynthetic, additional; domain order PCP
SAMR0901 (CAJ88610.1; 1067 aa, - strand): putative non-ribosomal peptide synthetase. predicted role: biosynthetic; domain order AMP-binding - PCP - Condensation_LCL
SAMR0902 (CAJ88611.1; 348 aa, - strand): putative dehydrogenase. predicted role: biosynthetic, additional; domains ADH_N, ADH_zinc_N
SAMR0903 (CAJ88612.1; 445 aa, - strand): putative non ribosomal peptide synthetase. predicted role: biosynthetic, additional; domain order Condensation_LCL
SAMR0904 (CAJ88613.1; 257 aa, - strand): putative SAM-dependent methyltransferase. predicted role: biosynthetic, additional
SAMR0905 (CAJ88614.1; 257 aa, - strand): putative metal-dependent hydrolase of the TIM-barrel fold
SAMR0906 (CAJ88615.1; 641 aa, - strand): conserved hypothetical protein
SAMR0907 (CAJ88616.1; 381 aa, - strand): putative lipopolysaccharide biosynthesis protein. predicted role: biosynthetic, additional; domain order Aminotran_1_2
SAMR0908 (CAJ88617.1; 254 aa, - strand): putative nucleoside-diphosphate-sugar pyrophosphorylase. predicted role: biosynthetic, additional; domains NTP_transf_3
SAMR0909 (CAJ88618.1; 338 aa, - strand): putative glycosyl transferase. predicted role: biosynthetic, additional; domains Glycos_transf_1
SAMR0910 (CAJ88619.1; 327 aa, - strand): putative epimerase. predicted role: biosynthetic, additional; domain order NAD_binding_4
SAMR0911 (CAJ88620.1; 423 aa, - strand): putative UDP-N-acetyl-D-mannosaminuronic acid dehydrogenase. predicted role: biosynthetic, additional
SAMR0912 (CAJ88621.1; 377 aa, - strand): hypothetical protein
SAMR0913 (CAJ88622.1; 273 aa, - strand): putative creatinase
SAMR0914 (CAJ88623.1; 297 aa, - strand): putative hihydroorotate dehydrogenase
SAMR0915 (CAJ88624.1; 181 aa, - strand): conserved hypothetical protein
SAMR0916 (CAJ88625.1; 482 aa, - strand): putative aldehyde dehydrogenase. predicted role: biosynthetic, additional; domains Aldedh
SAMR0917 (CAJ88626.1; 470 aa, - strand): putative non-ribosomal antibiotic-related peptide synthase. predicted role: biosynthetic, additional; domain order Condensation_LCL
SAMR0918 (CAJ88627.1; 223 aa, - strand): putative two component response regulator-like. predicted role: regulatory
SAMR0919 (CAJ88628.1; 619 aa, + strand): putative netropsin resistance protein subunit 1. predicted role: transport
SAMR0920 (CAJ88629.1; 611 aa, + strand): putative netropsin resistance protein subunit 2. predicted role: transport
SAMR0921 (CAJ88630.1; 532 aa, + strand): putative acyl-CoA synthetase. predicted role: biosynthetic, additional; domain order AMP-binding

Assembly line
Modules named Unk have no recorded position, so they may be out of order or listed twice.
Module Unk01 on SAMR0901 (NRPS type1): adenylation selecting guanidinoacetic acid [Structure-based inference; ATP-PPi exchange assay]
Module Unk02 on SAMR0921 (NRPS type1): adenylation selecting 4-acetamidopyrrole-2-carboxylic acid [Structure-based inference; ATP-PPi exchange assay]

References: PMID 17074905, PMID 16956972